Deacylation: reactions of human microbiome metabolites

Source: MiMeDB, the Microbial Metabolites Database

Reactions (main precursor => main product):
CL(10:0/15:0/16:0/27:1(9Z)) => 2-MLCL(16:0/27:1(9Z)/10:0/0:0); enzyme: Cardiolipin-specific deacylase 1, mitochondrial; found in 2 microbes, among them Saccharomyces cerevisiae, Schizosaccharomyces pombe; source RHEA
CL(10:0/15:0/16:0/29:0) => 2-MLCL(16:0/29:0/10:0/0:0); enzyme: Cardiolipin-specific deacylase 1, mitochondrial; found in 2 microbes, among them Saccharomyces cerevisiae, Schizosaccharomyces pombe; source RHEA
CL(10:0/15:0/16:1(11Z)/23:1(11Z)) => 2-MLCL(16:1(11Z)/23:1(11Z)/10:0/0:0); enzyme: Cardiolipin-specific deacylase 1, mitochondrial; found in 2 microbes, among them Saccharomyces cerevisiae, Schizosaccharomyces pombe; source RHEA
CL(10:0/15:0/16:1(11Z)/23:1(9Z)) => 2-MLCL(16:1(11Z)/23:1(9Z)/10:0/0:0); enzyme: Cardiolipin-specific deacylase 1, mitochondrial; found in 2 microbes, among them Saccharomyces cerevisiae, Schizosaccharomyces pombe; source RHEA
CL(10:0/15:0/16:1(11Z)/25:0) => 2-MLCL(16:1(11Z)/25:0/10:0/0:0); enzyme: Cardiolipin-specific deacylase 1, mitochondrial; found in 2 microbes, among them Saccharomyces cerevisiae, Schizosaccharomyces pombe; source RHEA
CL(10:0/15:0/16:1(11Z)/25:1(11Z)) => 2-MLCL(16:1(11Z)/25:1(11Z)/10:0/0:0); enzyme: Cardiolipin-specific deacylase 1, mitochondrial; found in 2 microbes, among them Saccharomyces cerevisiae, Schizosaccharomyces pombe; source RHEA
CL(10:0/15:0/16:1(11Z)/25:1(9Z)) => 2-MLCL(16:1(11Z)/25:1(9Z)/10:0/0:0); enzyme: Cardiolipin-specific deacylase 1, mitochondrial; found in 2 microbes, among them Saccharomyces cerevisiae, Schizosaccharomyces pombe; source RHEA
CL(10:0/15:0/16:1(11Z)/27:0) => 2-MLCL(16:1(11Z)/27:0/10:0/0:0); enzyme: Cardiolipin-specific deacylase 1, mitochondrial; found in 2 microbes, among them Saccharomyces cerevisiae, Schizosaccharomyces pombe; source RHEA
CL(10:0/15:0/16:1(11Z)/27:1(11Z)) => 2-MLCL(16:1(11Z)/27:1(11Z)/10:0/0:0); enzyme: Cardiolipin-specific deacylase 1, mitochondrial; found in 2 microbes, among them Saccharomyces cerevisiae, Schizosaccharomyces pombe; source RHEA
CL(10:0/15:0/16:1(11Z)/27:1(9Z)) => 2-MLCL(16:1(11Z)/27:1(9Z)/10:0/0:0); enzyme: Cardiolipin-specific deacylase 1, mitochondrial; found in 2 microbes, among them Saccharomyces cerevisiae, Schizosaccharomyces pombe; source RHEA
CL(10:0/15:0/16:1(11Z)/29:0) => 2-MLCL(16:1(11Z)/29:0/10:0/0:0); enzyme: Cardiolipin-specific deacylase 1, mitochondrial; found in 2 microbes, among them Saccharomyces cerevisiae, Schizosaccharomyces pombe; source RHEA
CL(10:0/15:0/16:1(9Z)/23:1(11Z)) => 2-MLCL(16:1(9Z)/23:1(11Z)/10:0/0:0); enzyme: Cardiolipin-specific deacylase 1, mitochondrial; found in 2 microbes, among them Saccharomyces cerevisiae, Schizosaccharomyces pombe; source RHEA
CL(10:0/15:0/16:1(9Z)/23:1(9Z)) => 2-MLCL(16:1(9Z)/23:1(9Z)/10:0/0:0); enzyme: Cardiolipin-specific deacylase 1, mitochondrial; found in 2 microbes, among them Saccharomyces cerevisiae, Schizosaccharomyces pombe; source RHEA
CL(10:0/15:0/16:1(9Z)/25:0) => 2-MLCL(16:1(9Z)/25:0/10:0/0:0); enzyme: Cardiolipin-specific deacylase 1, mitochondrial; found in 2 microbes, among them Saccharomyces cerevisiae, Schizosaccharomyces pombe; source RHEA
CL(10:0/15:0/16:1(9Z)/25:1(11Z)) => 2-MLCL(16:1(9Z)/25:1(11Z)/10:0/0:0); enzyme: Cardiolipin-specific deacylase 1, mitochondrial; found in 2 microbes, among them Saccharomyces cerevisiae, Schizosaccharomyces pombe; source RHEA
CL(10:0/15:0/16:1(9Z)/25:1(9Z)) => 2-MLCL(16:1(9Z)/25:1(9Z)/10:0/0:0); enzyme: Cardiolipin-specific deacylase 1, mitochondrial; found in 2 microbes, among them Saccharomyces cerevisiae, Schizosaccharomyces pombe; source RHEA
CL(10:0/15:0/16:1(9Z)/27:0) => 2-MLCL(16:1(9Z)/27:0/10:0/0:0); enzyme: Cardiolipin-specific deacylase 1, mitochondrial; found in 2 microbes, among them Saccharomyces cerevisiae, Schizosaccharomyces pombe; source RHEA
CL(10:0/15:0/16:1(9Z)/27:1(11Z)) => 2-MLCL(16:1(9Z)/27:1(11Z)/10:0/0:0); enzyme: Cardiolipin-specific deacylase 1, mitochondrial; found in 2 microbes, among them Saccharomyces cerevisiae, Schizosaccharomyces pombe; source RHEA
CL(10:0/15:0/16:1(9Z)/27:1(9Z)) => 2-MLCL(16:1(9Z)/27:1(9Z)/10:0/0:0); enzyme: Cardiolipin-specific deacylase 1, mitochondrial; found in 2 microbes, among them Saccharomyces cerevisiae, Schizosaccharomyces pombe; source RHEA
CL(10:0/15:0/16:1(9Z)/29:0) => 2-MLCL(16:1(9Z)/29:0/10:0/0:0); enzyme: Cardiolipin-specific deacylase 1, mitochondrial; found in 2 microbes, among them Saccharomyces cerevisiae, Schizosaccharomyces pombe; source RHEA
CL(10:0/15:0/18:0/23:1(11Z)) => 2-MLCL(18:0/23:1(11Z)/10:0/0:0); enzyme: Cardiolipin-specific deacylase 1, mitochondrial; found in 2 microbes, among them Saccharomyces cerevisiae, Schizosaccharomyces pombe; source RHEA
CL(10:0/15:0/18:0/23:1(9Z)) => 2-MLCL(18:0/23:1(9Z)/10:0/0:0); enzyme: Cardiolipin-specific deacylase 1, mitochondrial; found in 2 microbes, among them Saccharomyces cerevisiae, Schizosaccharomyces pombe; source RHEA
CL(10:0/15:0/18:0/25:0) => 2-MLCL(18:0/25:0/10:0/0:0); enzyme: Cardiolipin-specific deacylase 1, mitochondrial; found in 2 microbes, among them Saccharomyces cerevisiae, Schizosaccharomyces pombe; source RHEA
CL(10:0/15:0/18:0/25:1(11Z)) => 2-MLCL(18:0/25:1(11Z)/10:0/0:0); enzyme: Cardiolipin-specific deacylase 1, mitochondrial; found in 2 microbes, among them Saccharomyces cerevisiae, Schizosaccharomyces pombe; source RHEA
CL(10:0/15:0/18:0/25:1(9Z)) => 2-MLCL(18:0/25:1(9Z)/10:0/0:0); enzyme: Cardiolipin-specific deacylase 1, mitochondrial; found in 2 microbes, among them Saccharomyces cerevisiae, Schizosaccharomyces pombe; source RHEA
CL(10:0/15:0/18:0/27:0) => 2-MLCL(18:0/27:0/10:0/0:0); enzyme: Cardiolipin-specific deacylase 1, mitochondrial; found in 2 microbes, among them Saccharomyces cerevisiae, Schizosaccharomyces pombe; source RHEA
CL(10:0/15:0/18:0/27:1(11Z)) => 2-MLCL(18:0/27:1(11Z)/10:0/0:0); enzyme: Cardiolipin-specific deacylase 1, mitochondrial; found in 2 microbes, among them Saccharomyces cerevisiae, Schizosaccharomyces pombe; source RHEA
CL(10:0/15:0/18:0/27:1(9Z)) => 2-MLCL(18:0/27:1(9Z)/10:0/0:0); enzyme: Cardiolipin-specific deacylase 1, mitochondrial; found in 2 microbes, among them Saccharomyces cerevisiae, Schizosaccharomyces pombe; source RHEA
CL(10:0/15:0/18:0/29:0) => 2-MLCL(18:0/29:0/10:0/0:0); enzyme: Cardiolipin-specific deacylase 1, mitochondrial; found in 2 microbes, among them Saccharomyces cerevisiae, Schizosaccharomyces pombe; source RHEA
CL(10:0/15:0/18:1(11Z)/23:1(11Z)) => 2-MLCL(18:1(11Z)/23:1(11Z)/10:0/0:0); enzyme: Cardiolipin-specific deacylase 1, mitochondrial; found in 2 microbes, among them Saccharomyces cerevisiae, Schizosaccharomyces pombe; source RHEA
CL(10:0/15:0/18:1(11Z)/23:1(9Z)) => 2-MLCL(18:1(11Z)/23:1(9Z)/10:0/0:0); enzyme: Cardiolipin-specific deacylase 1, mitochondrial; found in 2 microbes, among them Saccharomyces cerevisiae, Schizosaccharomyces pombe; source RHEA
CL(10:0/15:0/18:1(11Z)/25:0) => 2-MLCL(18:1(11Z)/25:0/10:0/0:0); enzyme: Cardiolipin-specific deacylase 1, mitochondrial; found in 2 microbes, among them Saccharomyces cerevisiae, Schizosaccharomyces pombe; source RHEA
CL(10:0/15:0/18:1(11Z)/25:1(11Z)) => 2-MLCL(18:1(11Z)/25:1(11Z)/10:0/0:0); enzyme: Cardiolipin-specific deacylase 1, mitochondrial; found in 2 microbes, among them Saccharomyces cerevisiae, Schizosaccharomyces pombe; source RHEA
CL(10:0/15:0/18:1(11Z)/25:1(9Z)) => 2-MLCL(18:1(11Z)/25:1(9Z)/10:0/0:0); enzyme: Cardiolipin-specific deacylase 1, mitochondrial; found in 2 microbes, among them Saccharomyces cerevisiae, Schizosaccharomyces pombe; source RHEA
CL(10:0/15:0/18:1(11Z)/27:0) => 2-MLCL(18:1(11Z)/27:0/10:0/0:0); enzyme: Cardiolipin-specific deacylase 1, mitochondrial; found in 2 microbes, among them Saccharomyces cerevisiae, Schizosaccharomyces pombe; source RHEA
CL(10:0/15:0/18:1(11Z)/27:1(11Z)) => 2-MLCL(18:1(11Z)/27:1(11Z)/10:0/0:0); enzyme: Cardiolipin-specific deacylase 1, mitochondrial; found in 2 microbes, among them Saccharomyces cerevisiae, Schizosaccharomyces pombe; source RHEA
CL(10:0/15:0/18:1(11Z)/27:1(9Z)) => 2-MLCL(18:1(11Z)/27:1(9Z)/10:0/0:0); enzyme: Cardiolipin-specific deacylase 1, mitochondrial; found in 2 microbes, among them Saccharomyces cerevisiae, Schizosaccharomyces pombe; source RHEA
CL(10:0/15:0/18:1(11Z)/29:0) => 2-MLCL(18:1(11Z)/29:0/10:0/0:0); enzyme: Cardiolipin-specific deacylase 1, mitochondrial; found in 2 microbes, among them Saccharomyces cerevisiae, Schizosaccharomyces pombe; source RHEA
CL(10:0/15:0/18:1(9Z)/23:1(11Z)) => 2-MLCL(18:1(9Z)/23:1(11Z)/10:0/0:0); enzyme: Cardiolipin-specific deacylase 1, mitochondrial; found in 2 microbes, among them Saccharomyces cerevisiae, Schizosaccharomyces pombe; source RHEA
CL(10:0/15:0/18:1(9Z)/23:1(9Z)) => 2-MLCL(18:1(9Z)/23:1(9Z)/10:0/0:0); enzyme: Cardiolipin-specific deacylase 1, mitochondrial; found in 2 microbes, among them Saccharomyces cerevisiae, Schizosaccharomyces pombe; source RHEA
CL(10:0/15:0/18:1(9Z)/25:0) => 2-MLCL(18:1(9Z)/25:0/10:0/0:0); enzyme: Cardiolipin-specific deacylase 1, mitochondrial; found in 2 microbes, among them Saccharomyces cerevisiae, Schizosaccharomyces pombe; source RHEA
CL(10:0/15:0/18:1(9Z)/25:1(11Z)) => 2-MLCL(18:1(9Z)/25:1(11Z)/10:0/0:0); enzyme: Cardiolipin-specific deacylase 1, mitochondrial; found in 2 microbes, among them Saccharomyces cerevisiae, Schizosaccharomyces pombe; source RHEA
CL(10:0/15:0/18:1(9Z)/25:1(9Z)) => 2-MLCL(18:1(9Z)/25:1(9Z)/10:0/0:0); enzyme: Cardiolipin-specific deacylase 1, mitochondrial; found in 2 microbes, among them Saccharomyces cerevisiae, Schizosaccharomyces pombe; source RHEA
CL(10:0/15:0/18:1(9Z)/27:0) => 2-MLCL(18:1(9Z)/27:0/10:0/0:0); enzyme: Cardiolipin-specific deacylase 1, mitochondrial; found in 2 microbes, among them Saccharomyces cerevisiae, Schizosaccharomyces pombe; source RHEA
CL(10:0/15:0/18:1(9Z)/27:1(11Z)) => 2-MLCL(18:1(9Z)/27:1(11Z)/10:0/0:0); enzyme: Cardiolipin-specific deacylase 1, mitochondrial; found in 2 microbes, among them Saccharomyces cerevisiae, Schizosaccharomyces pombe; source RHEA
CL(10:0/15:0/18:1(9Z)/27:1(9Z)) => 2-MLCL(18:1(9Z)/27:1(9Z)/10:0/0:0); enzyme: Cardiolipin-specific deacylase 1, mitochondrial; found in 2 microbes, among them Saccharomyces cerevisiae, Schizosaccharomyces pombe; source RHEA
CL(10:0/15:0/18:1(9Z)/29:0) => 2-MLCL(18:1(9Z)/29:0/10:0/0:0); enzyme: Cardiolipin-specific deacylase 1, mitochondrial; found in 2 microbes, among them Saccharomyces cerevisiae, Schizosaccharomyces pombe; source RHEA
CL(10:0/15:0/20:0/23:1(11Z)) => 2-MLCL(20:0/23:1(11Z)/10:0/0:0); enzyme: Cardiolipin-specific deacylase 1, mitochondrial; found in 2 microbes, among them Saccharomyces cerevisiae, Schizosaccharomyces pombe; source RHEA
CL(10:0/15:0/20:0/23:1(9Z)) => 2-MLCL(20:0/23:1(9Z)/10:0/0:0); enzyme: Cardiolipin-specific deacylase 1, mitochondrial; found in 2 microbes, among them Saccharomyces cerevisiae, Schizosaccharomyces pombe; source RHEA
CL(10:0/15:0/20:0/25:0) => 2-MLCL(20:0/25:0/10:0/0:0); enzyme: Cardiolipin-specific deacylase 1, mitochondrial; found in 2 microbes, among them Saccharomyces cerevisiae, Schizosaccharomyces pombe; source RHEA
CL(10:0/15:0/20:0/25:1(11Z)) => 2-MLCL(20:0/25:1(11Z)/10:0/0:0); enzyme: Cardiolipin-specific deacylase 1, mitochondrial; found in 2 microbes, among them Saccharomyces cerevisiae, Schizosaccharomyces pombe; source RHEA
CL(10:0/15:0/20:0/25:1(9Z)) => 2-MLCL(20:0/25:1(9Z)/10:0/0:0); enzyme: Cardiolipin-specific deacylase 1, mitochondrial; found in 2 microbes, among them Saccharomyces cerevisiae, Schizosaccharomyces pombe; source RHEA
CL(10:0/15:0/20:0/27:0) => 2-MLCL(20:0/27:0/10:0/0:0); enzyme: Cardiolipin-specific deacylase 1, mitochondrial; found in 2 microbes, among them Saccharomyces cerevisiae, Schizosaccharomyces pombe; source RHEA
CL(10:0/15:0/20:0/27:1(11Z)) => 2-MLCL(20:0/27:1(11Z)/10:0/0:0); enzyme: Cardiolipin-specific deacylase 1, mitochondrial; found in 2 microbes, among them Saccharomyces cerevisiae, Schizosaccharomyces pombe; source RHEA
CL(10:0/15:0/20:0/27:1(9Z)) => 2-MLCL(20:0/27:1(9Z)/10:0/0:0); enzyme: Cardiolipin-specific deacylase 1, mitochondrial; found in 2 microbes, among them Saccharomyces cerevisiae, Schizosaccharomyces pombe; source RHEA
CL(10:0/15:0/20:1(11Z)/23:1(11Z)) => 2-MLCL(20:1(11Z)/23:1(11Z)/10:0/0:0); enzyme: Cardiolipin-specific deacylase 1, mitochondrial; found in 2 microbes, among them Saccharomyces cerevisiae, Schizosaccharomyces pombe; source RHEA
CL(10:0/15:0/20:1(11Z)/23:1(9Z)) => 2-MLCL(20:1(11Z)/23:1(9Z)/10:0/0:0); enzyme: Cardiolipin-specific deacylase 1, mitochondrial; found in 2 microbes, among them Saccharomyces cerevisiae, Schizosaccharomyces pombe; source RHEA
CL(10:0/15:0/20:1(11Z)/25:0) => 2-MLCL(20:1(11Z)/25:0/10:0/0:0); enzyme: Cardiolipin-specific deacylase 1, mitochondrial; found in 2 microbes, among them Saccharomyces cerevisiae, Schizosaccharomyces pombe; source RHEA
CL(10:0/15:0/20:1(11Z)/25:1(11Z)) => 2-MLCL(20:1(11Z)/25:1(11Z)/10:0/0:0); enzyme: Cardiolipin-specific deacylase 1, mitochondrial; found in 2 microbes, among them Saccharomyces cerevisiae, Schizosaccharomyces pombe; source RHEA
CL(10:0/15:0/20:1(11Z)/25:1(9Z)) => 2-MLCL(20:1(11Z)/25:1(9Z)/10:0/0:0); enzyme: Cardiolipin-specific deacylase 1, mitochondrial; found in 2 microbes, among them Saccharomyces cerevisiae, Schizosaccharomyces pombe; source RHEA
CL(10:0/15:0/20:1(11Z)/27:0) => 2-MLCL(20:1(11Z)/27:0/10:0/0:0); enzyme: Cardiolipin-specific deacylase 1, mitochondrial; found in 2 microbes, among them Saccharomyces cerevisiae, Schizosaccharomyces pombe; source RHEA
CL(10:0/15:0/20:1(11Z)/27:1(11Z)) => 2-MLCL(20:1(11Z)/27:1(11Z)/10:0/0:0); enzyme: Cardiolipin-specific deacylase 1, mitochondrial; found in 2 microbes, among them Saccharomyces cerevisiae, Schizosaccharomyces pombe; source RHEA
CL(10:0/15:0/20:1(11Z)/27:1(9Z)) => 2-MLCL(20:1(11Z)/27:1(9Z)/10:0/0:0); enzyme: Cardiolipin-specific deacylase 1, mitochondrial; found in 2 microbes, among them Saccharomyces cerevisiae, Schizosaccharomyces pombe; source RHEA
CL(10:0/15:0/20:1(13Z)/23:1(11Z)) => 2-MLCL(20:1(13Z)/23:1(11Z)/10:0/0:0); enzyme: Cardiolipin-specific deacylase 1, mitochondrial; found in 2 microbes, among them Saccharomyces cerevisiae, Schizosaccharomyces pombe; source RHEA
CL(10:0/15:0/20:1(13Z)/23:1(9Z)) => 2-MLCL(20:1(13Z)/23:1(9Z)/10:0/0:0); enzyme: Cardiolipin-specific deacylase 1, mitochondrial; found in 2 microbes, among them Saccharomyces cerevisiae, Schizosaccharomyces pombe; source RHEA
CL(10:0/15:0/20:1(13Z)/25:0) => 2-MLCL(20:1(13Z)/25:0/10:0/0:0); enzyme: Cardiolipin-specific deacylase 1, mitochondrial; found in 2 microbes, among them Saccharomyces cerevisiae, Schizosaccharomyces pombe; source RHEA
CL(10:0/15:0/20:1(13Z)/25:1(11Z)) => 2-MLCL(20:1(13Z)/25:1(11Z)/10:0/0:0); enzyme: Cardiolipin-specific deacylase 1, mitochondrial; found in 2 microbes, among them Saccharomyces cerevisiae, Schizosaccharomyces pombe; source RHEA
CL(10:0/15:0/20:1(13Z)/25:1(9Z)) => 2-MLCL(20:1(13Z)/25:1(9Z)/10:0/0:0); enzyme: Cardiolipin-specific deacylase 1, mitochondrial; found in 2 microbes, among them Saccharomyces cerevisiae, Schizosaccharomyces pombe; source RHEA
CL(10:0/15:0/20:1(13Z)/27:0) => 2-MLCL(20:1(13Z)/27:0/10:0/0:0); enzyme: Cardiolipin-specific deacylase 1, mitochondrial; found in 2 microbes, among them Saccharomyces cerevisiae, Schizosaccharomyces pombe; source RHEA
CL(10:0/15:0/20:1(13Z)/27:1(11Z)) => 2-MLCL(20:1(13Z)/27:1(11Z)/10:0/0:0); enzyme: Cardiolipin-specific deacylase 1, mitochondrial; found in 2 microbes, among them Saccharomyces cerevisiae, Schizosaccharomyces pombe; source RHEA
CL(10:0/15:0/20:1(13Z)/27:1(9Z)) => 2-MLCL(20:1(13Z)/27:1(9Z)/10:0/0:0); enzyme: Cardiolipin-specific deacylase 1, mitochondrial; found in 2 microbes, among them Saccharomyces cerevisiae, Schizosaccharomyces pombe; source RHEA
CL(10:0/15:0/22:0/23:1(11Z)) => 2-MLCL(22:0/23:1(11Z)/10:0/0:0); enzyme: Cardiolipin-specific deacylase 1, mitochondrial; found in 2 microbes, among them Saccharomyces cerevisiae, Schizosaccharomyces pombe; source RHEA
CL(10:0/15:0/22:0/23:1(9Z)) => 2-MLCL(22:0/23:1(9Z)/10:0/0:0); enzyme: Cardiolipin-specific deacylase 1, mitochondrial; found in 2 microbes, among them Saccharomyces cerevisiae, Schizosaccharomyces pombe; source RHEA
CL(10:0/15:0/22:0/25:0) => 2-MLCL(22:0/25:0/10:0/0:0); enzyme: Cardiolipin-specific deacylase 1, mitochondrial; found in 2 microbes, among them Saccharomyces cerevisiae, Schizosaccharomyces pombe; source RHEA
CL(10:0/15:0/22:0/25:1(11Z)) => 2-MLCL(22:0/25:1(11Z)/10:0/0:0); enzyme: Cardiolipin-specific deacylase 1, mitochondrial; found in 2 microbes, among them Saccharomyces cerevisiae, Schizosaccharomyces pombe; source RHEA
CL(10:0/15:0/22:0/25:1(9Z)) => 2-MLCL(22:0/25:1(9Z)/10:0/0:0); enzyme: Cardiolipin-specific deacylase 1, mitochondrial; found in 2 microbes, among them Saccharomyces cerevisiae, Schizosaccharomyces pombe; source RHEA
CL(10:0/15:0/22:1(11Z)/23:1(11Z)) => 2-MLCL(22:1(11Z)/23:1(11Z)/10:0/0:0); enzyme: Cardiolipin-specific deacylase 1, mitochondrial; found in 2 microbes, among them Saccharomyces cerevisiae, Schizosaccharomyces pombe; source RHEA
CL(10:0/15:0/22:1(11Z)/23:1(9Z)) => 2-MLCL(22:1(11Z)/23:1(9Z)/10:0/0:0); enzyme: Cardiolipin-specific deacylase 1, mitochondrial; found in 2 microbes, among them Saccharomyces cerevisiae, Schizosaccharomyces pombe; source RHEA
CL(10:0/15:0/22:1(11Z)/25:0) => 2-MLCL(22:1(11Z)/25:0/10:0/0:0); enzyme: Cardiolipin-specific deacylase 1, mitochondrial; found in 2 microbes, among them Saccharomyces cerevisiae, Schizosaccharomyces pombe; source RHEA
CL(10:0/15:0/22:1(11Z)/25:1(11Z)) => 2-MLCL(22:1(11Z)/25:1(11Z)/10:0/0:0); enzyme: Cardiolipin-specific deacylase 1, mitochondrial; found in 2 microbes, among them Saccharomyces cerevisiae, Schizosaccharomyces pombe; source RHEA